Deacylation: reactions of human microbiome metabolites

Source: MiMeDB, the Microbial Metabolites Database

Reactions (main precursor => main product)
CL(16:0/16:0/17:0cycw7c/16:1(9Z)) => 2-MLCL(16:0/16:0/17:0cycw7c/0:0); enzyme: Cardiolipin-specific deacylase 1, mitochondrial; found in 2 microbes, among them Saccharomyces cerevisiae, Schizosaccharomyces pombe; source RHEA
CL(16:0/16:0/17:0cycw7c/17:0cycw7c) => 2-MLCL(16:0/16:0/17:0cycw7c/0:0); enzyme: Cardiolipin-specific deacylase 1, mitochondrial; found in 2 microbes, among them Saccharomyces cerevisiae, Schizosaccharomyces pombe; source RHEA
CL(16:0/16:0/17:0cycw7c/18:1(9Z)) => 2-MLCL(16:0/0:0/17:0cycw7c/18:1(9Z)); enzyme: Cardiolipin-specific deacylase 1, mitochondrial; found in 2 microbes, among them Saccharomyces cerevisiae, Schizosaccharomyces pombe; source RHEA
CL(16:0/16:0/17:0cycw7c/19:0cycv8c) => 2-MLCL(16:0/16:0/17:0cycw7c/0:0); enzyme: Cardiolipin-specific deacylase 1, mitochondrial; found in 2 microbes, among them Saccharomyces cerevisiae, Schizosaccharomyces pombe; source RHEA
CL(16:0/16:0/18:0/18:1(11Z)) => 2-MLCL(16:0/0:0/18:0/18:1(11Z)); enzyme: Cardiolipin-specific deacylase 1, mitochondrial; found in 2 microbes, among them Saccharomyces cerevisiae, Schizosaccharomyces pombe; source RHEA
CL(16:0/16:0/18:0/18:1(9Z)) => 2-MLCL(16:0/0:0/18:0/18:1(9Z)); enzyme: Cardiolipin-specific deacylase 1, mitochondrial; found in 2 microbes, among them Saccharomyces cerevisiae, Schizosaccharomyces pombe; source RHEA
CL(16:0/16:0/18:0/20:0) => 2-MLCL(16:0/0:0/18:0/20:0); enzyme: Cardiolipin-specific deacylase 1, mitochondrial; found in 2 microbes, among them Saccharomyces cerevisiae, Schizosaccharomyces pombe; source RHEA
CL(16:0/16:0/18:0/20:1(11Z)) => 2-MLCL(16:0/0:0/18:0/20:1(11Z)); enzyme: Cardiolipin-specific deacylase 1, mitochondrial; found in 2 microbes, among them Saccharomyces cerevisiae, Schizosaccharomyces pombe; source RHEA
CL(16:0/16:0/18:0/20:1(13Z)) => 2-MLCL(16:0/0:0/18:0/20:1(13Z)); enzyme: Cardiolipin-specific deacylase 1, mitochondrial; found in 2 microbes, among them Saccharomyces cerevisiae, Schizosaccharomyces pombe; source RHEA
CL(16:0/16:0/18:0/22:0) => 2-MLCL(16:0/0:0/18:0/22:0); enzyme: Cardiolipin-specific deacylase 1, mitochondrial; found in 2 microbes, among them Saccharomyces cerevisiae, Schizosaccharomyces pombe; source RHEA
CL(16:0/16:0/18:0/22:1(11Z)) => 2-MLCL(16:0/0:0/18:0/22:1(11Z)); enzyme: Cardiolipin-specific deacylase 1, mitochondrial; found in 2 microbes, among them Saccharomyces cerevisiae, Schizosaccharomyces pombe; source RHEA
CL(16:0/16:0/18:0/22:1(9Z)) => 2-MLCL(16:0/0:0/18:0/22:1(9Z)); enzyme: Cardiolipin-specific deacylase 1, mitochondrial; found in 2 microbes, among them Saccharomyces cerevisiae, Schizosaccharomyces pombe; source RHEA
CL(16:0/16:0/18:1(11Z)/20:0) => 2-MLCL(16:0/0:0/18:1(11Z)/20:0); enzyme: Cardiolipin-specific deacylase 1, mitochondrial; found in 2 microbes, among them Saccharomyces cerevisiae, Schizosaccharomyces pombe; source RHEA
CL(16:0/16:0/18:1(11Z)/20:1(11Z)) => 2-MLCL(16:0/0:0/18:1(11Z)/20:1(11Z)); enzyme: Cardiolipin-specific deacylase 1, mitochondrial; found in 2 microbes, among them Saccharomyces cerevisiae, Schizosaccharomyces pombe; source RHEA
CL(16:0/16:0/18:1(11Z)/20:1(13Z)) => 2-MLCL(16:0/0:0/18:1(11Z)/20:1(13Z)); enzyme: Cardiolipin-specific deacylase 1, mitochondrial; found in 2 microbes, among them Saccharomyces cerevisiae, Schizosaccharomyces pombe; source RHEA
CL(16:0/16:0/18:1(11Z)/22:0) => 2-MLCL(16:0/0:0/18:1(11Z)/22:0); enzyme: Cardiolipin-specific deacylase 1, mitochondrial; found in 2 microbes, among them Saccharomyces cerevisiae, Schizosaccharomyces pombe; source RHEA
CL(16:0/16:0/18:1(11Z)/22:1(11Z)) => 2-MLCL(16:0/0:0/18:1(11Z)/22:1(11Z)); enzyme: Cardiolipin-specific deacylase 1, mitochondrial; found in 2 microbes, among them Saccharomyces cerevisiae, Schizosaccharomyces pombe; source RHEA
CL(16:0/16:0/18:1(11Z)/22:1(9Z)) => 2-MLCL(16:0/0:0/18:1(11Z)/22:1(9Z)); enzyme: Cardiolipin-specific deacylase 1, mitochondrial; found in 2 microbes, among them Saccharomyces cerevisiae, Schizosaccharomyces pombe; source RHEA
CL(16:0/16:0/18:1(9Z)/14:0) => 2-MLCL(16:0/0:0/18:1(9Z)/14:0); enzyme: Cardiolipin-specific deacylase 1, mitochondrial; found in 2 microbes, among them Saccharomyces cerevisiae, Schizosaccharomyces pombe; source RHEA
CL(16:0/16:0/18:1(9Z)/15:0cyclo) => 2-MLCL(16:0/0:0/18:1(9Z)/15:0cyclo); enzyme: Cardiolipin-specific deacylase 1, mitochondrial; found in 2 microbes, among them Saccharomyces cerevisiae, Schizosaccharomyces pombe; source RHEA
CL(16:0/16:0/18:1(9Z)/16:0) => 2-MLCL(16:0/0:0/18:1(9Z)/16:0); enzyme: Cardiolipin-specific deacylase 1, mitochondrial; found in 2 microbes, among them Saccharomyces cerevisiae, Schizosaccharomyces pombe; source RHEA
CL(16:0/16:0/18:1(9Z)/16:1(9Z)) => 2-MLCL(16:0/0:0/18:1(9Z)/16:1(9Z)); enzyme: Cardiolipin-specific deacylase 1, mitochondrial; found in 2 microbes, among them Saccharomyces cerevisiae, Schizosaccharomyces pombe; source RHEA
CL(16:0/16:0/18:1(9Z)/17:0cycw7c) => 2-MLCL(16:0/0:0/18:1(9Z)/17:0cycw7c); enzyme: Cardiolipin-specific deacylase 1, mitochondrial; found in 2 microbes, among them Saccharomyces cerevisiae, Schizosaccharomyces pombe; source RHEA
CL(16:0/16:0/18:1(9Z)/18:1(9Z)) => 2-MLCL(16:0/0:0/18:1(9Z)/18:1(9Z)); enzyme: Cardiolipin-specific deacylase 1, mitochondrial; found in 2 microbes, among them Saccharomyces cerevisiae, Schizosaccharomyces pombe; source RHEA
CL(16:0/16:0/18:1(9Z)/19:0cycv8c) => 2-MLCL(16:0/0:0/18:1(9Z)/19:0cycv8c); enzyme: Cardiolipin-specific deacylase 1, mitochondrial; found in 2 microbes, among them Saccharomyces cerevisiae, Schizosaccharomyces pombe; source RHEA
CL(16:0/16:0/18:1(9Z)/20:0) => 2-MLCL(16:0/0:0/18:1(9Z)/20:0); enzyme: Cardiolipin-specific deacylase 1, mitochondrial; found in 2 microbes, among them Saccharomyces cerevisiae, Schizosaccharomyces pombe; source RHEA
CL(16:0/16:0/18:1(9Z)/20:1(11Z)) => 2-MLCL(16:0/0:0/18:1(9Z)/20:1(11Z)); enzyme: Cardiolipin-specific deacylase 1, mitochondrial; found in 2 microbes, among them Saccharomyces cerevisiae, Schizosaccharomyces pombe; source RHEA
CL(16:0/16:0/18:1(9Z)/20:1(13Z)) => 2-MLCL(16:0/0:0/18:1(9Z)/20:1(13Z)); enzyme: Cardiolipin-specific deacylase 1, mitochondrial; found in 2 microbes, among them Saccharomyces cerevisiae, Schizosaccharomyces pombe; source RHEA
CL(16:0/16:0/18:1(9Z)/22:0) => 2-MLCL(16:0/0:0/18:1(9Z)/22:0); enzyme: Cardiolipin-specific deacylase 1, mitochondrial; found in 2 microbes, among them Saccharomyces cerevisiae, Schizosaccharomyces pombe; source RHEA
CL(16:0/16:0/18:1(9Z)/22:1(11Z)) => 2-MLCL(16:0/0:0/18:1(9Z)/22:1(11Z)); enzyme: Cardiolipin-specific deacylase 1, mitochondrial; found in 2 microbes, among them Saccharomyces cerevisiae, Schizosaccharomyces pombe; source RHEA
CL(16:0/16:0/18:1(9Z)/22:1(9Z)) => 2-MLCL(16:0/0:0/18:1(9Z)/22:1(9Z)); enzyme: Cardiolipin-specific deacylase 1, mitochondrial; found in 2 microbes, among them Saccharomyces cerevisiae, Schizosaccharomyces pombe; source RHEA
CL(16:0/16:0/19:0cycv8c/14:0) => 2-MLCL(16:0/16:0/19:0cycv8c/0:0); enzyme: Cardiolipin-specific deacylase 1, mitochondrial; found in 2 microbes, among them Saccharomyces cerevisiae, Schizosaccharomyces pombe; source RHEA
CL(16:0/16:0/19:0cycv8c/15:0cyclo) => 2-MLCL(16:0/16:0/19:0cycv8c/0:0); enzyme: Cardiolipin-specific deacylase 1, mitochondrial; found in 2 microbes, among them Saccharomyces cerevisiae, Schizosaccharomyces pombe; source RHEA
CL(16:0/16:0/19:0cycv8c/16:0) => 2-MLCL(16:0/16:0/19:0cycv8c/0:0); enzyme: Cardiolipin-specific deacylase 1, mitochondrial; found in 2 microbes, among them Saccharomyces cerevisiae, Schizosaccharomyces pombe; source RHEA
CL(16:0/16:0/19:0cycv8c/16:1(9Z)) => 2-MLCL(16:0/16:0/19:0cycv8c/0:0); enzyme: Cardiolipin-specific deacylase 1, mitochondrial; found in 2 microbes, among them Saccharomyces cerevisiae, Schizosaccharomyces pombe; source RHEA
CL(16:0/16:0/19:0cycv8c/17:0cycw7c) => 2-MLCL(16:0/16:0/19:0cycv8c/0:0); enzyme: Cardiolipin-specific deacylase 1, mitochondrial; found in 2 microbes, among them Saccharomyces cerevisiae, Schizosaccharomyces pombe; source RHEA
CL(16:0/16:0/19:0cycv8c/18:1(9Z)) => 2-MLCL(16:0/0:0/19:0cycv8c/18:1(9Z)); enzyme: Cardiolipin-specific deacylase 1, mitochondrial; found in 2 microbes, among them Saccharomyces cerevisiae, Schizosaccharomyces pombe; source RHEA
CL(16:0/16:0/20:0/20:1(11Z)) => 2-MLCL(16:0/0:0/20:0/20:1(11Z)); enzyme: Cardiolipin-specific deacylase 1, mitochondrial; found in 2 microbes, among them Saccharomyces cerevisiae, Schizosaccharomyces pombe; source RHEA
CL(16:0/16:0/20:0/20:1(13Z)) => 2-MLCL(16:0/0:0/20:0/20:1(13Z)); enzyme: Cardiolipin-specific deacylase 1, mitochondrial; found in 2 microbes, among them Saccharomyces cerevisiae, Schizosaccharomyces pombe; source RHEA
CL(16:0/16:1(11Z)/16:0/16:1(11Z)) => 2-MLCL(16:0/0:0/16:0/16:1(11Z)); enzyme: Cardiolipin-specific deacylase 1, mitochondrial; found in 2 microbes, among them Saccharomyces cerevisiae, Schizosaccharomyces pombe; source RHEA
CL(16:0/16:1(11Z)/16:0/16:1(9Z)) => 2-MLCL(16:0/16:1(11Z)/16:0/0:0); enzyme: Cardiolipin-specific deacylase 1, mitochondrial; found in 2 microbes, among them Saccharomyces cerevisiae, Schizosaccharomyces pombe; source RHEA
CL(16:0/16:1(11Z)/16:1(11Z)/16:1(11Z)) => 2-MLCL(16:0/0:0/16:1(11Z)/16:1(11Z)); enzyme: Cardiolipin-specific deacylase 1, mitochondrial; found in 2 microbes, among them Saccharomyces cerevisiae, Schizosaccharomyces pombe; source RHEA
CL(16:0/16:1(11Z)/16:1(11Z)/16:1(9Z)) => 2-MLCL(16:0/0:0/16:1(11Z)/16:1(9Z)); enzyme: Cardiolipin-specific deacylase 1, mitochondrial; found in 2 microbes, among them Saccharomyces cerevisiae, Schizosaccharomyces pombe; source RHEA
CL(16:0/16:1(11Z)/16:1(11Z)/18:0) => 2-MLCL(16:0/0:0/16:1(11Z)/18:0); enzyme: Cardiolipin-specific deacylase 1, mitochondrial; found in 2 microbes, among them Saccharomyces cerevisiae, Schizosaccharomyces pombe; source RHEA
CL(16:0/16:1(11Z)/16:1(11Z)/18:1(11Z)) => 2-MLCL(16:0/0:0/16:1(11Z)/18:1(11Z)); enzyme: Cardiolipin-specific deacylase 1, mitochondrial; found in 2 microbes, among them Saccharomyces cerevisiae, Schizosaccharomyces pombe; source RHEA
CL(16:0/16:1(11Z)/16:1(11Z)/18:1(9Z)) => 2-MLCL(16:0/0:0/16:1(11Z)/18:1(9Z)); enzyme: Cardiolipin-specific deacylase 1, mitochondrial; found in 2 microbes, among them Saccharomyces cerevisiae, Schizosaccharomyces pombe; source RHEA
CL(16:0/16:1(11Z)/16:1(11Z)/20:0) => 2-MLCL(16:0/0:0/16:1(11Z)/20:0); enzyme: Cardiolipin-specific deacylase 1, mitochondrial; found in 2 microbes, among them Saccharomyces cerevisiae, Schizosaccharomyces pombe; source RHEA
CL(16:0/16:1(11Z)/16:1(11Z)/20:1(11Z)) => 2-MLCL(16:0/0:0/16:1(11Z)/20:1(11Z)); enzyme: Cardiolipin-specific deacylase 1, mitochondrial; found in 2 microbes, among them Saccharomyces cerevisiae, Schizosaccharomyces pombe; source RHEA
CL(16:0/16:1(11Z)/16:1(11Z)/20:1(13Z)) => 2-MLCL(16:0/0:0/16:1(11Z)/20:1(13Z)); enzyme: Cardiolipin-specific deacylase 1, mitochondrial; found in 2 microbes, among them Saccharomyces cerevisiae, Schizosaccharomyces pombe; source RHEA
CL(16:0/16:1(11Z)/16:1(11Z)/22:0) => 2-MLCL(16:0/0:0/16:1(11Z)/22:0); enzyme: Cardiolipin-specific deacylase 1, mitochondrial; found in 2 microbes, among them Saccharomyces cerevisiae, Schizosaccharomyces pombe; source RHEA
CL(16:0/16:1(11Z)/16:1(11Z)/22:1(11Z)) => 2-MLCL(16:0/0:0/16:1(11Z)/22:1(11Z)); enzyme: Cardiolipin-specific deacylase 1, mitochondrial; found in 2 microbes, among them Saccharomyces cerevisiae, Schizosaccharomyces pombe; source RHEA
CL(16:0/16:1(11Z)/16:1(11Z)/22:1(9Z)) => 2-MLCL(16:0/0:0/16:1(11Z)/22:1(9Z)); enzyme: Cardiolipin-specific deacylase 1, mitochondrial; found in 2 microbes, among them Saccharomyces cerevisiae, Schizosaccharomyces pombe; source RHEA
CL(16:0/16:1(11Z)/16:1(11Z)/24:0) => 2-MLCL(16:0/0:0/16:1(11Z)/24:0); enzyme: Cardiolipin-specific deacylase 1, mitochondrial; found in 2 microbes, among them Saccharomyces cerevisiae, Schizosaccharomyces pombe; source RHEA
CL(16:0/16:1(11Z)/16:1(11Z)/24:1(11Z)) => 2-MLCL(16:0/0:0/16:1(11Z)/24:1(11Z)); enzyme: Cardiolipin-specific deacylase 1, mitochondrial; found in 2 microbes, among them Saccharomyces cerevisiae, Schizosaccharomyces pombe; source RHEA
CL(16:0/16:1(11Z)/16:1(11Z)/24:1(9Z)) => 2-MLCL(16:0/0:0/16:1(11Z)/24:1(9Z)); enzyme: Cardiolipin-specific deacylase 1, mitochondrial; found in 2 microbes, among them Saccharomyces cerevisiae, Schizosaccharomyces pombe; source RHEA
CL(16:0/16:1(11Z)/16:1(9Z)/16:1(11Z)) => 2-MLCL(16:0/0:0/16:1(9Z)/16:1(11Z)); enzyme: Cardiolipin-specific deacylase 1, mitochondrial; found in 2 microbes, among them Saccharomyces cerevisiae, Schizosaccharomyces pombe; source RHEA
CL(16:0/16:1(11Z)/16:1(9Z)/16:1(9Z)) => 2-MLCL(16:0/0:0/16:1(9Z)/16:1(9Z)); enzyme: Cardiolipin-specific deacylase 1, mitochondrial; found in 2 microbes, among them Saccharomyces cerevisiae, Schizosaccharomyces pombe; source RHEA
CL(16:0/16:1(11Z)/16:1(9Z)/18:0) => 2-MLCL(16:0/0:0/16:1(9Z)/18:0); enzyme: Cardiolipin-specific deacylase 1, mitochondrial; found in 2 microbes, among them Saccharomyces cerevisiae, Schizosaccharomyces pombe; source RHEA
CL(16:0/16:1(11Z)/16:1(9Z)/18:1(11Z)) => 2-MLCL(16:0/0:0/16:1(9Z)/18:1(11Z)); enzyme: Cardiolipin-specific deacylase 1, mitochondrial; found in 2 microbes, among them Saccharomyces cerevisiae, Schizosaccharomyces pombe; source RHEA
CL(16:0/16:1(11Z)/16:1(9Z)/18:1(9Z)) => 2-MLCL(16:0/0:0/16:1(9Z)/18:1(9Z)); enzyme: Cardiolipin-specific deacylase 1, mitochondrial; found in 2 microbes, among them Saccharomyces cerevisiae, Schizosaccharomyces pombe; source RHEA
CL(16:0/16:1(11Z)/16:1(9Z)/20:0) => 2-MLCL(16:0/0:0/16:1(9Z)/20:0); enzyme: Cardiolipin-specific deacylase 1, mitochondrial; found in 2 microbes, among them Saccharomyces cerevisiae, Schizosaccharomyces pombe; source RHEA
CL(16:0/16:1(11Z)/16:1(9Z)/20:1(11Z)) => 2-MLCL(16:0/0:0/16:1(9Z)/20:1(11Z)); enzyme: Cardiolipin-specific deacylase 1, mitochondrial; found in 2 microbes, among them Saccharomyces cerevisiae, Schizosaccharomyces pombe; source RHEA
CL(16:0/16:1(11Z)/16:1(9Z)/20:1(13Z)) => 2-MLCL(16:0/0:0/16:1(9Z)/20:1(13Z)); enzyme: Cardiolipin-specific deacylase 1, mitochondrial; found in 2 microbes, among them Saccharomyces cerevisiae, Schizosaccharomyces pombe; source RHEA
CL(16:0/16:1(11Z)/16:1(9Z)/22:0) => 2-MLCL(16:0/0:0/16:1(9Z)/22:0); enzyme: Cardiolipin-specific deacylase 1, mitochondrial; found in 2 microbes, among them Saccharomyces cerevisiae, Schizosaccharomyces pombe; source RHEA
CL(16:0/16:1(11Z)/16:1(9Z)/22:1(11Z)) => 2-MLCL(16:0/0:0/16:1(9Z)/22:1(11Z)); enzyme: Cardiolipin-specific deacylase 1, mitochondrial; found in 2 microbes, among them Saccharomyces cerevisiae, Schizosaccharomyces pombe; source RHEA
CL(16:0/16:1(11Z)/16:1(9Z)/22:1(9Z)) => 2-MLCL(16:0/0:0/16:1(9Z)/22:1(9Z)); enzyme: Cardiolipin-specific deacylase 1, mitochondrial; found in 2 microbes, among them Saccharomyces cerevisiae, Schizosaccharomyces pombe; source RHEA
CL(16:0/16:1(11Z)/16:1(9Z)/24:0) => 2-MLCL(16:0/0:0/16:1(9Z)/24:0); enzyme: Cardiolipin-specific deacylase 1, mitochondrial; found in 2 microbes, among them Saccharomyces cerevisiae, Schizosaccharomyces pombe; source RHEA
CL(16:0/16:1(11Z)/16:1(9Z)/24:1(11Z)) => 2-MLCL(16:0/0:0/16:1(9Z)/24:1(11Z)); enzyme: Cardiolipin-specific deacylase 1, mitochondrial; found in 2 microbes, among them Saccharomyces cerevisiae, Schizosaccharomyces pombe; source RHEA
CL(16:0/16:1(11Z)/16:1(9Z)/24:1(9Z)) => 2-MLCL(16:0/0:0/16:1(9Z)/24:1(9Z)); enzyme: Cardiolipin-specific deacylase 1, mitochondrial; found in 2 microbes, among them Saccharomyces cerevisiae, Schizosaccharomyces pombe; source RHEA
CL(16:0/16:1(11Z)/18:0/18:0) => 2-MLCL(16:0/0:0/18:0/18:0); enzyme: Cardiolipin-specific deacylase 1, mitochondrial; found in 2 microbes, among them Saccharomyces cerevisiae, Schizosaccharomyces pombe; source RHEA
CL(16:0/16:1(11Z)/18:0/18:1(11Z)) => 2-MLCL(16:0/0:0/18:0/18:1(11Z)); enzyme: Cardiolipin-specific deacylase 1, mitochondrial; found in 2 microbes, among them Saccharomyces cerevisiae, Schizosaccharomyces pombe; source RHEA
CL(16:0/16:1(11Z)/18:0/18:1(9Z)) => 2-MLCL(16:0/0:0/18:0/18:1(9Z)); enzyme: Cardiolipin-specific deacylase 1, mitochondrial; found in 2 microbes, among them Saccharomyces cerevisiae, Schizosaccharomyces pombe; source RHEA
CL(16:0/16:1(11Z)/18:0/20:0) => 2-MLCL(16:0/0:0/18:0/20:0); enzyme: Cardiolipin-specific deacylase 1, mitochondrial; found in 2 microbes, among them Saccharomyces cerevisiae, Schizosaccharomyces pombe; source RHEA
CL(16:0/16:1(11Z)/18:0/20:1(11Z)) => 2-MLCL(16:0/0:0/18:0/20:1(11Z)); enzyme: Cardiolipin-specific deacylase 1, mitochondrial; found in 2 microbes, among them Saccharomyces cerevisiae, Schizosaccharomyces pombe; source RHEA
CL(16:0/16:1(11Z)/18:0/20:1(13Z)) => 2-MLCL(16:0/0:0/18:0/20:1(13Z)); enzyme: Cardiolipin-specific deacylase 1, mitochondrial; found in 2 microbes, among them Saccharomyces cerevisiae, Schizosaccharomyces pombe; source RHEA
CL(16:0/16:1(11Z)/18:0/22:0) => 2-MLCL(16:0/0:0/18:0/22:0); enzyme: Cardiolipin-specific deacylase 1, mitochondrial; found in 2 microbes, among them Saccharomyces cerevisiae, Schizosaccharomyces pombe; source RHEA
CL(16:0/16:1(11Z)/18:0/22:1(11Z)) => 2-MLCL(16:0/0:0/18:0/22:1(11Z)); enzyme: Cardiolipin-specific deacylase 1, mitochondrial; found in 2 microbes, among them Saccharomyces cerevisiae, Schizosaccharomyces pombe; source RHEA
CL(16:0/16:1(11Z)/18:0/22:1(9Z)) => 2-MLCL(16:0/0:0/18:0/22:1(9Z)); enzyme: Cardiolipin-specific deacylase 1, mitochondrial; found in 2 microbes, among them Saccharomyces cerevisiae, Schizosaccharomyces pombe; source RHEA
CL(16:0/16:1(11Z)/18:1(11Z)/18:1(11Z)) => 2-MLCL(16:0/0:0/18:1(11Z)/18:1(11Z)); enzyme: Cardiolipin-specific deacylase 1, mitochondrial; found in 2 microbes; source RHEA
CL(16:0/16:1(11Z)/18:1(11Z)/18:1(9Z)) => 2-MLCL(16:0/0:0/18:1(11Z)/18:1(9Z)); enzyme: Cardiolipin-specific deacylase 1, mitochondrial; found in 2 microbes, among them Saccharomyces cerevisiae, Schizosaccharomyces pombe; source RHEA